Arabidopsis thaliana: enzymatic reactions outside pathways, EC 1.4

Source: AraCyc

Reactions:
- oxygen + H2O + an aliphatic amine <=> ammonia + hydrogen peroxide + an aldehyde (EC 1.4.3.4; AMINE-OXIDASE-FLAVIN-CONTAINING-RXN)
   enzyme: amine oxidase, encoded by CKX4 (AT4G29740.2); evidence: author statement, PMID 11154345
- a primary amine + H2O + oxygen => an aldehyde + ammonium + hydrogen peroxide (EC 1.4.3.21; RXN-9597)
   enzyme: primary-amine oxidase, encoded by AT4G12270.1, AT2G42490.1, AT4G12290.1, AT4G12280.1, AT1G31670.1, AT3G43670.1, AT1G31690.1, AT1G62810.1, AT1G31710.1; evidence: computational
- cis-4-hydroxy-D-proline + an oxidized electron acceptor <=> 1-pyrroline-4-hydroxy-2-carboxylate + a reduced electron acceptor + H+ (EC 1.4.99; RXN-8003)
   enzyme: AT5G48440.1, encoded by AT5G48440.1; evidence: computational
- oxygen + H2O + a D-amino acid => ammonium + hydrogen peroxide + a 2-oxo carboxylate (EC 1.4.3.3; D-AMINO-ACID-OXIDASE-RXN)
   enzyme: D-amino-acid oxidase, encoded by AT5G67290.1; evidence: computational
- an aliphatic amine + H2O + oxygen => an aldehyde + ammonium + hydrogen peroxide (EC 1.4.3.21; AMINEOXID-RXN)
   enzyme: primary-amine oxidase, encoded by ATAO1 (AT4G14940.1); evidence: computational
- 2-amino-3,7-dideoxy-D-threo-hept-6-ulosonate + H2O + NAD+ <=> 3-dehydroquinate + ammonium + NADH + H+ (EC 1.4.1.24; RXN-10032)
   enzyme: 2-amino-3,7-dideoxy-D-threo-hept-6-ulosonate dehydrogenase (cyclyzing), encoded by AT3G28760.2; evidence: computational
